Data on one enzyme class from the literature (BRENDA)
Reaction: ATP + H2O = ADP + phosphate + phosphate

Kalliomaa-Sanford, A.K.; Rodriguez-Castaneda, F.A.; McLeod, B.N.; Latorre-Rosello, V.; Smith, J.H.; Reimann, J.; Albers, S.V.; Barilla, D. Chromosome segregation in Archaea mediated by a hybrid DNA partition machine (2012), Proc. Natl. Acad. Sci. USA, 109, 3754-3759.
Organisms: Saccharolobus solfataricus, Saccharolobus solfataricus P2
Reaction and mechanism: ATP + H2O = ADP + phosphate + phosphate (cytoskeleton-based apparatus to drive chromosome segregation consisting of two interacting proteins, SegA and SegB. SegA is an ATPase that polymerizes in vitro and SegB is a site-specific DNA-binding protein contacting palindromic sequences located upstream of the segAB cassette. SegB interacts with SegA in the presence of nucleotides and dramatically affects its polymerization dynamics. SegB strongly stimulates SegA polymerization, possibly by promoting SegA nucleation and accelerating polymer growth. The SegAB complex fulfills a crucial function in chromosome segregation) [Saccharolobus solfataricus]
Substrates and products: ATP + H2O -> ADP + phosphate + phosphate (cytoskeleton-based apparatus to drive chromosome segregation consisting of two interacting proteins, SegA and SegB. SegA is an ATPase that polymerizes in vitro and that SegB is a site-specific DNA-binding protein contacting palindromic sequences located upstream of the segAB cassette. SegB interacts with SegA in the presence of nucleotides and dramatically affects its polymerization dynamics. SegB strongly stimulates SegA polymerization, possibly by promoting SegA nucleation and accelerating polymer growth. The SegAB complex fulfills a crucial function in chromosome segregation) [Saccharolobus solfataricus, Saccharolobus solfataricus P2]
Subunits: polymer (in vitro SegA assembles into polymers) [Saccharolobus solfataricus]

Enzyme: EC 3.6.4.B11: chromosome segregation protein SegA.
Class: Hydrolases > Acting on acid anhydrides > Acting on acid anhydrides to facilitate cellular and subcellular movement
Synonyms: SegA, SSO0034
BRENDA pathways: oxidative phosphorylation
KEGG pathways: Biosynthesis of secondary metabolites; Purine metabolism
MetaCyc pathways: ATP biosynthesis
Kalliomaa-Sanford 2012, Protein: soj (Q981B3) [Saccharolobus solfataricus, Saccharolobus solfataricus P2]
Kalliomaa-Sanford 2012, Names used: SegA [Saccharolobus solfataricus]; SSO0034 (locus name) [Saccharolobus solfataricus]